Pathway figure: TGFB regulation of T cells in multiple sclerosis
Paper: TGF-β regulation of T cells in multiple sclerosis. Priscilla W. Lee, et al. Eur J Immunol. ;47(3):446-453. PMC5499671, F3
Automatic matches of the figure's words to Homo sapiens gene names (unchecked): TGFBI, SMAD2, SMAD4, SMAD3, MIR708, SMAD7, FOXP3
Automatic matches of the figure's words to Mus musculus gene names (unchecked): Tgfbi, Tgfbr2, Smad2, Smad4, Smad3, Mir708, Smad7, Foxp3

Caption: Numerous miRNAs were found to be over-expressed in naïve CD4 T cells of MS patients that target TGF-βRI, TGF-βRII, SMAD2 and SMAD4. In contrast, 3 miRNA were down-regulated that were predicted to target SMAD7, a negative regulator of the TGF-β signaling pathway. Severin et al [] found that these miRNAs reduced the ability of naïve CD4 T cells to differentiate into Tregs which may partially explain the Treg defect observed in MS patients.
